Pathway: thiamine diphosphate biosynthesis
Organism: Methanosphaera stadtmanae (strain ATCC 43021 / DSM 3091 / JCM 11832 / MCB-3)

Class: Cofactor biosynthesis

Member: Phosphomethylpyrimidine synthase 1, gene thiC1 (Msp_0228), UniProt Q2NHI8, EC 4.1.99.17
  5-amino-1-(5-phospho-beta-D-ribosyl)imidazole + S-adenosyl-L-methionine = 4-amino-2-methyl-5-(phosphooxymethyl)pyrimidine + CO + 5'-deoxyadenosine + formate + L-methionine + 3 H(+) [RHEA:24840]
  Cofactors: [4Fe-4S] cluster
  Evidence for the pathway: by sequence model
Member: Phosphomethylpyrimidine synthase 2, gene thiC2 (Msp_0251), UniProt Q2NHG6, EC 4.1.99.17
  5-amino-1-(5-phospho-beta-D-ribosyl)imidazole + S-adenosyl-L-methionine = 4-amino-2-methyl-5-(phosphooxymethyl)pyrimidine + CO + 5'-deoxyadenosine + formate + L-methionine + 3 H(+) [RHEA:24840]
  Cofactors: [4Fe-4S] cluster
  Evidence for the pathway: by sequence model

Sub-pathway: 4-methyl-5-(2-phosphoethyl)-thiazole from 5-(2-hydroxyethyl)-4-methylthiazole
Step 1 of 1: Hydroxyethylthiazole kinase 1, gene thiM1 (Msp_0682), UniProt Q2NGH3, EC 2.7.1.50
  5-(2-hydroxyethyl)-4-methylthiazole + ATP = 4-methyl-5-(2-phosphooxyethyl)-thiazole + ADP + H(+) [RHEA:24212]
  Cofactors: Mg(2+)
  Evidence for the pathway: by sequence model
Step 1 of 1: Hydroxyethylthiazole kinase 2, gene thiM2 (Msp_0694), UniProt Q2NGG1, EC 2.7.1.50
  5-(2-hydroxyethyl)-4-methylthiazole + ATP = 4-methyl-5-(2-phosphooxyethyl)-thiazole + ADP + H(+) [RHEA:24212]
  Cofactors: Mg(2+)
  Function: Catalyzes the phosphorylation of the hydroxyl group of 4-methyl-5-beta-hydroxyethylthiazole (THZ).
  Evidence for the pathway: by sequence model
